Relations of Homo sapiens FPR2 in Comparative Toxicogenomics Database, through Pathway Commons
Pathway Commons computed the links between genes from records about chemicals. Many just mean that two genes share a chemical or a treatment in the cited papers.

FPR2 is affected by 2,3,7,8-tetrachlorodibenzodioxine [PMID 27913140]; Arsenic [PMID 25304211]; CGP 52608 [PMID 28238834]; acetylsalicylic acid [PMID 19597002]; aflatoxin B1 [PMID 27153756]; all-trans-retinoic acid [PMID 33167477]; benzo[a]pyrene [PMID 27901495]; cisplatin [PMID 27594783]; cobalt dichloride [PMID 23052192]; cyclosporin A [PMID 27989131]; lipoxin A4 [PMID 12594298, 19597002]; methotrexate [PMID 17400583]; nickel atom [PMID 23195993]; protein kinase inhibitor [PMID 28003376]; quercetin [PMID 15309432]; sulforaphane [PMID 26833863].
FPR2 is in a complex with RORA.